ESPNP (Homo sapiens): relations recorded in Comparative Toxicogenomics Database

ESPNP is affected by (-)-epigallocatechin 3-gallate [PMID 22079256]; 17beta-estradiol [PMID 23019147]; N,N-diethyl-m-toluamide [PMID 28991164]; Resveratrol [PMID 23557933]; aflatoxin B1 [PMID 30157460]; benzo[a]pyrene [PMID 27901495, 30157460, 32234424]; bisphenol A [PMID 23019147]; fipronil [PMID 28991164]; genistein [PMID 23019147]; potassium chromate [PMID 22079256]; valproic acid [PMID 29154799].